CCT3: innate immunity interactions
Curated in InnateDB. Organism: Homo sapiens.

- Complex of 17 interactors (physical association). anti tag coimmunoprecipitation, epithelial cell, embryonic kidney cell line, PMID 21827211
- ISG15 interacts with CCT3 (physical association). affinity chromatography technology, PMID 16009940; coimmunoprecipitation, epithelial cell, cervical cancer cell line, PMID 16009940
- RNF2 interacts with CCT3 (physical association). anti bait coimmunoprecipitation, epithelial cell, prostate gland, PMID 24457600; affinity chromatography technology, PMID 24457600
- SUZ12 interacts with CCT3 (physical association). anti bait coimmunoprecipitation, epithelial cell, prostate gland, PMID 24457600; affinity chromatography technology, PMID 24457600